# BPH-252
Type: synthetic organic

Targets:
geranylgeranyl diphosphate synthase [GGPS1] (inhibitor, inhibition; pIC50 6.2; human; PMID 18800762)
geranylgeranyl diphosphate synthase [GGPS1] (inhibitor, inhibition; pIC50 6.1; human; PMID 12014956)